Organism: Rickettsia felis (strain ATCC VR-1525 / URRWXCal2) (Rickettsia azadi)

Sub-pathway: L-isoleucine from 2-oxobutanoate
Step 4 of 4: Probable branched-chain-amino-acid aminotransferase, gene ilvE (RF_0659), UniProt Q4ULR3, EC 2.6.1.42
  L-leucine + 2-oxoglutarate = 4-methyl-2-oxopentanoate + L-glutamate [RHEA:18321]
  L-isoleucine + 2-oxoglutarate = (S)-3-methyl-2-oxopentanoate + L-glutamate [RHEA:24801]
  L-valine + 2-oxoglutarate = 3-methyl-2-oxobutanoate + L-glutamate [RHEA:24813]
  Cofactors: pyridoxal 5'-phosphate
  Function: Acts on leucine, isoleucine and valine.

Pathway: L-isoleucine biosynthesis (amino-acid biosynthesis) in Rickettsia felis (strain ATCC VR-1525 / URRWXCal2) (Rickettsia azadi).
